# LOC100124511 protein (gene LOC100124511, UniProt A1A4K0, BMDBP01648)

Organism: Bos taurus
Type: enzyme
General function: Involved in nucleic acid binding

## Associated metabolites
trans-Aconitic acid; Zinc